Organism: Shewanellaceae
Source: RegPrecise 3
Regulator type: Transcription factor
Regulation mode: repressor
Genomes: Shewanella sp MR-4 (6 genes); Shewanella oneidensis MR-1 (6 genes); Shewanella loihica PV-4 (6 genes); Shewanella pealeana ATCC 700345 (6 genes); Shewanella sediminis HAW-EB3 (6 genes); Shewanella halifaxensis HAW-EB4 (6 genes)
Most common sites: ATTCGCGAGTAAAGTCACGAAT, ATTCACGAGATAACTCACGAAT, ATTCGTGAGTTATCTCGTGAAT, ATTCGTGAGACGTCTCTTGAAT, ATTCAAGAGACGTCTCACGAAT, ATTCGGGACATGGTTCACGAAT

Regulated gene orthologs, most conserved first:
- SO1410 (periplasmic RmlC-type Cupin domain family protein): 6 of 6 genomes (Shewmr4_0303, SO_1410, Shew_0272, Spea_0321, Ssed_4188, Shal_3970)
- SO1414 (Flavocytochrome c flavin subunit): 6 of 6 genomes (Shewmr4_0299, SO_1414, Shew_0276, Spea_0325, Ssed_4184, Shal_3966)
- SO1413 (Flavocytochrome c heme subunit): 6 of 6 genomes (Shewmr4_0300, SO_1413, Shew_0275, Spea_0324, Ssed_4185, Shal_3967)
- SO1412 (outer membrane beta barrel protein): 6 of 6 genomes (Shewmr4_0301, SO_1412, Shew_0274, Spea_0323, Ssed_4186, Shal_3968)
- SO1411 (conserved hypothetical outer membrane protein): 6 of 6 genomes (Shewmr4_0302, SO_1411, Shew_0273, Spea_0322, Ssed_4187, Shal_3969)
- SO1415 (Transcriptional regulator, TetR family): 6 of 6 genomes (Shewmr4_0298, SO_1415, Shew_0277, Spea_0326, Ssed_4183, Shal_3965)

Regulog: SO1415 - Shewanellaceae
Regulator family: TetR
